Organism: Lysinibacillus sphaericus (Bacillus sphaericus)

Sub-pathway: L-phenylalanine from phenylpyruvate (PDH route)
Step 1 of 1: Phenylalanine dehydrogenase, gene pdh, UniProt P23307, EC 1.4.1.20
  L-phenylalanine + NAD(+) + H2O = 3-phenylpyruvate + NH4(+) + NADH + H(+) [RHEA:21408] PMID:2838396
  Function: Catalyzes the reversible NAD(+)-dependent oxidative deamination of L-phenylalanine to phenylpyruvate.
  Evidence for the pathway: experimental (PMID:2838396)

Pathway: L-phenylalanine biosynthesis (amino-acid biosynthesis) in Lysinibacillus sphaericus (Bacillus sphaericus).
